D-arabinose degradation II

Organisms with evidence: Escherichia coli str. K-12 substr. MG1655, Escherichia coli B
Source: MetaCyc

Reaction steps:
1. D-arabinopyranose <=> D-ribulose (EC 5.3.1.3; DARABISOM-RXN)
   enzyme: D-arabinose isomerase, gene not recorded (protein L-fucose isomerase monomer); activated by Co2+ (allosteric), Mn2+ (allosteric); inhibited by ribitol, Cd2+, L-arabinitol, galactitol
   enzyme: D-arabinose isomerase [Escherichia coli], encoded by fucI (b2802); cofactors: Mn2+; inhibited by Cd2+, L-arabinitol, galactitol, ribitol; located in cytosol
   enzyme: D-arabinose isomerase [Escherichia coli], encoded by fucI
2. D-ribulose + ATP => D-ribulose 1-phosphate + ADP + H+ (EC 2.7.1.51; DARABKIN-RXN)
   enzyme: D-ribulokinase [Escherichia coli], encoded by fucK (b2803); cofactors: Mg2+; located in cytosol
3. D-ribulose 1-phosphate => glycolaldehyde + glycerone phosphate (EC 4.1.2.17; DARABALDOL-RXN)
   enzyme: D-ribulose-phosphate aldolase [Escherichia coli], encoded by fucA (b2800); cofactors: Zn2+; inhibited by phosphoglycolohydroxamate; located in cytosol
4. glycolaldehyde + H2O + NAD+ => glycolate + NADH + 2 H+ (EC 1.2.1.21; GLYCOLALD-DEHYDROG-RXN)
   enzyme: glycolaldehyde dehydrogenase [Escherichia coli], encoded by aldA (b1415); inhibited by Zn2+, glycolaldehyde; located in cytosol

Genes (4): fucI, fucK, fucA, aldA

Identifier: DARABCATK12-PWY
Synonyms: D-arabinose catabolism
Pathway class: D-arabinose Degradation
Part of: superpathway of pentose and pentitol degradation
Expected taxonomic range: Bacteria
Key reactions: D-arabinose isomerase
